Cholesterol metabolism in Geobacter sulfurreducens PCA
Subsystem of Published model iJS747, a genome-scale metabolic model of Geobacter sulfurreducens PCA. It holds 1 reaction and 1 gene.
The model file names no subsystems; reactions are grouped by the subsystem or pathway that their identifiers have in BiGG, VMH, KEGG or MetaCyc, so a group may be only a fragment of its pathway.

1. farnesyltranstransferase, EC 2.5.1.29
   frdp + ipdp -> ggdp + ppi  (cytoplasm)
   Genes: GSU1317